3-methoxytyramine
Mus musculus, Comparative Toxicogenomics Database, MeSH C001746

3-methoxytyramine results in increased activity of protein:
- Taar1 (PMID 19725810)

Interactions in context:
- [3-methoxytyramine results in increased activity of TAAR1 protein] which results in increased abundance of Cyclic AMP (PMID 19725810)
